# Large Drosha complex

Organism: Homo sapiens
Source: CORUM
Purification: anti tag coimmunoprecipitation; molecular sieving
Reference: PMID 15531877

The large Drosha complex shows only weak pri-miRNA processing activity. It might be involved in pri-ribosomal RNA processing.

Subunits (20):
- HNRNPU (heterogeneous nuclear ribonucleoprotein U): Heterogeneous nuclear ribonucleoprotein U
- DDX1 (DEAD-box helicase 1): ATP-dependent RNA helicase DDX1
- DDX17 (DEAD-box helicase 17): Probable ATP-dependent RNA helicase DDX17
- DGCR8 (DGCR8 microprocessor complex subunit): Microprocessor complex subunit DGCR8
- DHX15 (DEAH-box helicase 15): ATP-dependent RNA helicase DHX15
- DROSHA (drosha ribonuclease III): Ribonuclease 3
- HNRNPUL1 (heterogeneous nuclear ribonucleoprotein U like 1): Heterogeneous nuclear ribonucleoprotein U-like protein 1
- SRPK1 (SRSF protein kinase 1): SRSF protein kinase 1
- EWSR1 (EWS RNA binding protein 1): RNA-binding protein EWS
- ILF3 (interleukin enhancer binding factor 3): Interleukin enhancer-binding factor 3
- RALY (RALY heterogeneous nuclear ribonucleoprotein): RNA-binding protein Raly
- DDX3X (DEAD-box helicase 3 X-linked): ATP-dependent RNA helicase DDX3X
- HNRNPDL (heterogeneous nuclear ribonucleoprotein D like): Heterogeneous nuclear ribonucleoprotein D-like
- TAF15 (TATA-box binding protein associated factor 15): TATA-binding protein-associated factor 2N
- TARDBP (TAR DNA binding protein): TAR DNA-binding protein 43
- ILF2 (interleukin enhancer binding factor 2): Interleukin enhancer-binding factor 2
- FUS (FUS DNA/RNA binding protein): RNA-binding protein FUS
- HNRNPM (heterogeneous nuclear ribonucleoprotein M): Heterogeneous nuclear ribonucleoprotein M
- DDX5 (DEAD-box helicase 5): Probable ATP-dependent RNA helicase DDX5
- HNRNPH1 (heterogeneous nuclear ribonucleoprotein H1): Heterogeneous nuclear ribonucleoprotein H

Functions: RNA binding; nucleus; RNA processing
Disease: DGCR8 is deleted in DiGeorge syndrome. EWS is involved in Ewing's sarcoma disease.
